# hsa-miR-3177-5p

Organism: Homo sapiens
Source: miRTarBase
Content: experimentally tested microRNA to target interactions; genes are those of the organism named

Weak evidence from HITS-CLIP, PMID 19536157 (2):
IL6ST PAFAH2

Weak evidence from HITS-CLIP, PMID 21572407 (1):
SLC25A12

Weak evidence from HITS-CLIP, PMID 23824327 (20):
CPPED1, SLC31A1, USF3, AKAIN1, SACK1C, AFF2, TMEM130, KIF13A, CNGA4, ACSM2B, ZDHHC15, RPH3A, TAOK1, AFF3, PALM2AKAP2, ZNF48, SLITRK3, CCDC160, ELK1, GRIK3

Weak evidence from HITS-CLIP, PMID 24906430 (2):
BDH1 ZBTB20

Weak evidence from HITS-CLIP, PMID 27418678 (3):
- ARHGEF9 (Cdc42 guanine nucleotide exchange factor 9)
- KLF7 (KLF transcription factor 7)
- NDUFB5 (NADH:ubiquinone oxidoreductase subunit B5)

Weak evidence from HITS-CLIP, PMID 28735896 (1):
PPAN-P2RY11

Weak evidence from PAR-CLIP, PMID 20371350 (6):
ARID1A DCAF8 DOCK7 SERBP1 TRIM13 YY1

Weak evidence from PAR-CLIP, PMID 21572407 (6):
ABI2, FOXL1, FOXO1, HMGN3, MAPK6, TUB

Weak evidence from PAR-CLIP, PMID 22012620 (2):
C19orf12, NUP93

Weak evidence from PAR-CLIP, PMID 22100165 (4):
GABRB3, ARL15, TP53INP1, CUL3

Weak evidence from PAR-CLIP, PMID 23446348 (5):
CMPK1, EFHC1, SP4, LSM14A, DNAJB6

Weak evidence from PAR-CLIP, PMID 23592263 (12):
SCAMP1, KAT7, HMGB1, MAP3K2, TFDP1, TRIM44, SHMT1, VPS36, TACC2, AGPAT5, IVNS1ABP, SCD

Weak evidence from PAR-CLIP, PMID 24398324 (1):
- PRRG4 (proline rich and Gla domain 4)

Weak evidence from PAR-CLIP, PMID 26701625 (4):
- DKK1 (dickkopf Wnt signaling pathway inhibitor 1)
- FKBP14 (FKBP prolyl isomerase 14)
- SATB2 (SATB homeobox 2)
- ZNF704 (zinc finger protein 704)

Weak evidence from PAR-CLIP, PMID 27292025 (5):
FBXO33, SLC10A7, ZNF217, SLC24A3, ABHD12
